Pathway figure: Procyanidins and Their Therapeutic Potential against Oral Diseases
Paper: Procyanidins and Their Therapeutic Potential against Oral Diseases. Huan Chen, et al. Molecules. 2022 May;27(9):2932. PMC9104295, F3
Text mining of the figure suggests these Homo sapiens genes: MTOR, BAD, SMAD2, CDH1, NOTCH1

Caption: The antineoplastic mechanism of procyanidins. Notes: (1). Procyanidins can inhibit cell proliferation by phosphorylated IGF-1R, which can activate cysteine proteases and accelerate the degradation of activated Nrf2. (2). B2G2 can inhibit stem cell self-renew process through inhibiting the activitation of Notch1 pathway. (3). GSP can reverse MDR by suppressing both MAPK/ERK/YB-1 and NF-κB p65 pathway. (4). PC1 inhibits EMT by inhibiting TGF-β-induced phosphorylation of Smad-2, and further down-regulates Snail, E-cadherin and fibronectin. (5). HEX can inhibit PI3K/Akt/GSK-3β and PI3K/Akt/Bad signaling pathways, and induce the mitochondrial apoptosis pathway of cancer cells. In addition, PCB2 also plays an anti-proliferative role and stimulates apoptosis, induces autophagy of cancer cells through the Akt/mTOR pathway. Abbreviation: IGF-1R, insulin-like growth factor 1 receptor; B2G2, B2 3;3″-di-O-gallate; MDR, multidrug resistance; GSP, grape seed procyanidins; P-gp, p-glycoprotein; YB-1, Y-box binding protein 1; EMT, Epithelial-to-mesenchymal transition; PC1, procyanidin C1; Hex, hexamer; Bcl-2, B-cell lymphoma-2.
